Ligand: melanin-concentrating hormone
Type: peptide

Targets:
MCH1 receptor [Mchr1] (agonist, full agonist; pKi 9.8-10.0; rat; PMID 11561073)
MCH1 receptor [MCHR1] (agonist, full agonist; pKi 9.7-10.5; human; PMID 10421367, 11375253)
MCH2 receptor [MCHR2] (agonist, full agonist; pIC50 8.2-9.2; human; PMID 11404457)